A human disease entry

Genes:
  (FAP1/DESMD) APC (APC regulator of Wnt signaling pathway)
  (FAP2) MUTYH (mutY DNA glycosylase)
  (FAP3) NTHL1 (nth like DNA glycosylase 1)
  (FAP4) MSH3 (mutS homolog 3)

Pathways:
  Wnt signaling pathway (hsa04310)
  Base excision repair (hsa03410)
  Mismatch repair (hsa03430)

Networks:
  Mismatch repair (nt06503)
  Base excision repair (nt06504)
  WNT signaling (nt06505)
  Cytoskeleton in neurons (nt06541)

The disease described above: Familial adenomatous polyposis
KEGG disease H01025
Category: Neoplasm

Familial adenomatous polyposis (FAP) is an autosomal dominantly inherited disorder characterized by the early onset of hundreds to thousands of adenomas throughout in the rectum and colon. If left untreated, all patients with FAP develop colon cancer a decade after the appearance of the polyps. The genetic defect in FAP is a germline mutation in the adenomatous polyposis coli (APC) gene. In a subset of individuals, a MUTYH mutation causes a recessively inherited polyposis condition.

Parent group:
  Colorectal cancer
  Solid tumor

Subgroups:
  Hereditary desmoid disease (DESMD)

Classification:
  Human diseases in ICD-11 classification > 02 Neoplasms > Benign neoplasms, except of lymphoid, haematopoietic, central nervous system or related tissues > Benign neoplasms except of mesenchymal origin > 2E92  Benign neoplasm of digestive organs
  Pathway-based classification of diseases > Replication, repair and transcription > nt06504  Base excision repair
  Pathway-based classification of diseases > Replication, repair and transcription > nt06503  Mismatch repair
  Pathway-based classification of diseases > Signal transduction > nt06505  WNT signaling
  Pathway-based classification of diseases > Cellular processes > nt06541  Cytoskeleton in neurons

Cross-references:
  ICD-11: 2E92.4
  MeSH: D011125
  OMIM: 175100 608456 616415 617100 135290

References:
  Half E et al. Familial adenomatous polyposis. Orphanet J Rare Dis 4:22 (2009) PMID:19822006 [FAP1_2]
  Burgess AW et al. Wnt signaling and colon tumorigenesis--a view from the periphery. Exp Cell Res 317:2748-58 (2011) PMID:21884696 [FAP1]
  Das L et al. NTHL1 in genomic integrity, aging and cancer. DNA Repair (Amst) 93:102920 (2020) PMID:33087284 [FAP3]
  Adam R et al. Exome Sequencing Identifies Biallelic MSH3 Germline Mutations as a Recessive Subtype of Colorectal Adenomatous Polyposis. Am J Hum Genet 99:337-51 (2016) PMID:27476653 [FAP4]
  Eccles DM et al. Hereditary desmoid disease due to a frameshift mutation at codon 1924 of the APC gene. Am J Hum Genet 59:1193-201 (1996) PMID:8940264 [DESMD]
